bmp3 (ZFIN:ZDB-GENE-030131-7192)
Organism: Danio rerio
Type: Gene Ontology causal activity model

Annotated activities:
- bmp3 acts causally upstream of or within embryonic cranial skeleton morphogenesis [mutant phenotype: PMID 22876193]